# glucosinolate gamma-glutamyl hydrolase
KEGG ortholog K22314
Symbol: GGP
EC: 3.4.19.16

Reactions catalysed
* (E)-1-(Glutathione-S-yl)-omega-(methylthio)alkylhydroximate + H2O <=> (E)-1-(L-Cysteinylglycine-S-yl)-N-hydroxy-omega-(methylsulfanyl)alkane-1-imine + L-Glutamate (R11792)
* S-[(E)-N-Hydroxy(indol-3-yl)acetimidoyl]-L-glutathione + H2O <=> (E)-1-(L-Cysteinylglycine-S-yl)-N-hydroxy-2-(1H-indol-3-yl)ethane-1-imine + L-Glutamate (R11793)
* (Glutathione-S-yl)(1H-indol-3-yl)acetonitrile + H2O <=> (L-Cysteinylglycine-S-yl)(1H-indol-3-yl)acetonitrile + L-Glutamate (R11794)
* S-[(Z)-N-Hydroxy(phenyl)acetimidoyl]-L-glutathione + H2O <=> (Z)-1-(L-Cysteinylglycine-S-yl)-N-hydroxy-2-phenylethane-1-imine + L-Glutamate (R11795)
* S-Glutathione-thiohydroximate + H2O <=> S-Cysteinylglycine-thiohydroximate + L-Glutamate (R13769)

Pathways
* Glucosinolate biosynthesis (map00966)
* Biosynthesis of secondary metabolites (map01110)

Modules
* Glucosinolate biosynthesis, tryptophan => glucobrassicin (M00370)
* Glucosinolate biosynthesis, homomethionine => glucoiberverin / dihomomethionine => glucoerucin (M01064)

Functional classification
* KEGG Orthology (KO) > Not Included in Pathway or Brite > Unclassified: metabolism > Enzymes with EC numbers
* Enzymes > 3. Hydrolases > 3.4  Acting on peptide bonds (peptidases) > 3.4.19  Omega peptidases > 3.4.19.16  glucosinolate gamma-glutamyl hydrolase

Genes in model organisms
* Arabidopsis thaliana (thale cress): AT2G23960, AT2G23970, GGP1, AT4G30540, GGP3
* Oryza sativa japonica (Japanese rice): 4328499, 4333748, 4347102

References
* Geu-Flores F et al. Cytosolic gamma-glutamyl peptidases process glutathione conjugates in the biosynthesis of glucosinolates and camalexin in Arabidopsis. Plant Cell 23:2456-69 (2011) PMID:21712415
